Unassigned in Escherichia coli LF82
Subsystem of iLF82_1304, a genome-scale metabolic model of Escherichia coli LF82. It holds 27 reactions and 33 genes.

- Trans-Aconitate <-> Cis-Aconitate in the cytosol. Aconitate isomerase (spontaneous) (EC 5.3.3.7), spontaneous (no gene). Rhea 17266, 17268; KEGG R02244; MetaNetX MNXR95382.
- Trans-Aconitate + S-Adenosyl-L-methionine -> E-3-carboxy-2-pentenedioate 6-methyl ester + S-Adenosyl-L-homocysteine in the cytosol. Trans-aconitate methyltransferase (EC 2.1.1.144), encoded by tam. Rhea 14971, 14970; KEGG R05763; MetaNetX MNXR95383.
- 2 Hydrogen peroxide -> 2 H2O + O2 in the cytosol. Catalase (EC 1.11.1.21, 1.11.1.6), encoded by katE or katG. Rhea 20309, 20310; KEGG R00009; MetaNetX MNXR96455. Closed in the default model.
- Applipoprotein + Phosphatidylethanolamine (dihexadecanoyl, n-C16:0) -> 2-Acyl-sn-glycero-3-phosphoethanolamine (n-C16:0) + Lipoprotein in the periplasm. Apolipoprotein N-acyltransferase (phosphatidylethanolamine, periplasm), encoded by lnt and lpp. MetaNetX MNXR95782.
- Applipoprotein + Phosphatidylglycerol (dihexadecanoyl, n-C16:0) -> 2-Acyl-sn-glycero-3-phosphoglycerol (n-C16:0) + Lipoprotein in the periplasm. Apolipoprotein N-acyltransferase (phosphatidylglycerol, periplasm), encoded by lnt and lpp. MetaNetX MNXR95784.
- ATP + CO2 + Ammonium <-> ADP + Carbamoyl phosphate + 2 H+ in the cytosol. Carbamate kinase (EC 2.7.2.2), encoded by ybcF or yahI or yqeA. Rhea 10154, 10152; KEGG R00150; MetaNetX MNXR96482.
- Choline + NAD+ -> Betaine aldehyde + H+ + NADH in the cytosol. Choline dehydrogenase (EC 1.1.1.1), encoded by betA. Rhea 33054, 33052; KEGG R08557; MetaNetX MNXR96697.
- Betaine aldehyde + H2O + NAD+ -> Glycine betaine + 2 H+ + NADH in the cytosol. Betaine-aldehyde dehydrogenase (EC 1.2.1.8), encoded by betB. Rhea 15305, 15306; KEGG R02565; MetaNetX MNXR96237.
- Betaine aldehyde + H2O + NADP+ -> Glycine betaine + 2 H+ + NADPH in the cytosol. Betaine-aldehyde dehydrogenase (EC 1.2.1.8), encoded by betB. Rhea 30070, 30069; KEGG R02566; MetaNetX MNXR96238.
- Hydrogen cyanide + Thiosulfate -> H+ + Sulfite + Thiocyanate in the cytosol. Cyanide sulfurtransferase (EC 2.8.1.1), encoded by glpE. Rhea 16883, 16884; KEGG R01931; MetaNetX MNXR138187.
- Periplasmic protein disulfide isomerase I (reduced) [periplasm] + Ubiquinone-8 [cytosol] -> Periplasmic protein disulfide isomerase I (oxidized) [periplasm] + Ubiquinol-8 [cytosol]. DsbA protein reoxidation reaction (aerobic), encoded by dsbA and dsbB. MetaNetX MNXR97791.
- Periplasmic protein disulfide isomerase I (reduced) [periplasm] + Menaquinone 8 [cytosol] -> Periplasmic protein disulfide isomerase I (oxidized) [periplasm] + Menaquinol 8 [cytosol]. DsbA protein reoxidation reaction (anaerobic), encoded by dsbA and dsbB. MetaNetX MNXR97792.
- Protein disulfide isomerase II (oxidized) + 2 Reduced glutathione -> Protein disulfide isomerase II (reduced) + Oxidized glutathione in the periplasm. DsbC:glutathione thiotransferase, encoded by dsbC. MetaNetX MNXR97793.
- Fused thiol:disulfide interchange protein (oxidized) + Reduced thioredoxin -> Fused thiol:disulfide interchange protein (reduced) + Oxidized thioredoxin in the cytosol. DsbD reductase, encoded by (dipZ and trxC) or (dipZ and trxA). MetaNetX MNXR97794.
- Periplasmic disulfide isomerase/thiol-disulphide oxidase (oxidized) + 2 Reduced glutathione -> Periplasmic disulfide isomerase/thiol-disulphide oxidase (reduced) + Oxidized glutathione in the periplasm. DsbG:glutathione thiotransferase, encoded by dsbG. MetaNetX MNXR97795.
- 2 Flavodoxin semi oxidized + NADPH -> 2 Flavodoxin reduced + H+ + NADP+ in the cytosol. Flavodoxin reductase (NADPH), encoded by (fldA and fpr) or (fldB and fpr). MetaNetX MNXR99599.
- Glutaredoxin (oxidized) + 2 Reduced glutathione -> Glutaredoxin (reduced) + Oxidized glutathione in the cytosol. Glutaredoxin reductase (EC 1.8.4.2), encoded by grxB or grxC or grxD or grxA. MetaNetX MNXR100431.
- 2 Reduced glutathione + Hydrogen peroxide -> Oxidized glutathione + 2 H2O in the cytosol. Glutathione peridoxase (EC 1.11.1.9), encoded by btuE. Rhea 16833, 16836; KEGG R00274; MetaNetX MNXR100446.
- CO2 + H2O <-> H+ + Bicarbonate in the cytosol. HCO3 equilibration reaction (EC 4.2.1.1), encoded by can. Rhea 10749, 10748; KEGG R10092, R00132; MetaNetX MNXR100482.
- Oxalureate + Phosphate -> Carbamoyl phosphate + Oxamate in the cytosol. Oxamate transcarbamoylase (EC 2.1.3.5), no gene assigned. Rhea 22986, 22985; KEGG R02937; MetaNetX MNXR102236.
- H2O + Phosphonate -> Hydrogen + Phosphate in the periplasm. Phosphonate hydrogenase (periplasm), encoded by phoA. Rhea 29453, 29454; MetaNetX MNXR103149.
- 2 H+ + 2 Superoxide anion -> Hydrogen peroxide + O2 in the cytosol. Superoxide dismutase (EC 1.15.1.1), encoded by sodA or sodB. Rhea 20696, 20699; KEGG R00275; MetaNetX MNXR104498. Closed in the default model.
- 2 H+ + 2 Superoxide anion -> Hydrogen peroxide + O2 in the periplasm. Superoxide dismutase (EC 1.15.1.1), encoded by sodC. Rhea 20696, 20699; KEGG R00275; MetaNetX MNXR104498. Closed in the default model.
- ATP + H2O + Selenide -> AMP + Phosphate + Selenophosphate in the cytosol. Selenophosphate synthase (EC 2.7.9.3), encoded by selD. Rhea 18740, 18739; KEGG R03595; MetaNetX MNXR104322.
- Hydrogen peroxide + Reduced thioredoxin -> 2 H2O + Oxidized thioredoxin in the cytosol. Hydrogen peroxide reductase (thioredoxin) (EC 1.11.1.15, 1.11.1.16), encoded by (bcp and trxA) or (bcp and trxC) or btuE. MetaNetX MNXR104815.
- 2 H2O + O2 + Urate -> Allantoin + CO2 + Hydrogen peroxide in the cytosol. Uricase (EC 1.7.3.3), no gene assigned. Rhea 30654, 30652; MetaNetX MNXR105159.
- Flavodoxin (oxidized) - obsolete + H+ + NADPH -> Flavodoxin (reduced) - obsolete + NADP+ in the cytosol. Flavodoxin reductase (NADPH) (EC 1.19.1.1), encoded by (fldA and fpr) or (fldB and fpr). KEGG R11485; MetaNetX MNXR99598.

Genes: tam, betB, katE, katG, lnt, lpp, ybcF, yahI, yqeA, betA, glpE, dsbA, dsbB, dsbC, dipZ, trxC, trxA, dsbG, fldA, fpr, fldB, grxB, grxC, grxD, grxA, btuE, can, phoA, sodA, sodB, sodC, selD, bcp